Kinetic measurements of one enzymatic reaction
Bos taurus: L-glutamate gamma-semialdehyde dehydrogenase (EC 1.2.1.88), ALDH4A1 (A7YWE4). Source: Enzymes metabolizing delta1-pyrroline-5-carboxylate in rat tissues (PMID 901423).
  forward direction; tissue liver; pH 7.5, 37 °C; concentration((S)-1-Pyrroline-5-carboxylate) 0.0016 M, Km(NAD+) 0.00016 M
Rattus norvegicus: L-glutamate gamma-semialdehyde dehydrogenase (EC 1.2.1.88), Aldh4a1 (P0C2X9). Source: Pyrroline 5-carboxylate dehydrogenase of the mitochondrial matrix of rat liver. Purification, physical and kinetic characteristics (PMID 2211729).
  forward direction; tissue liver; pH 8.5; concentration(NAD+) 0.0005 M, Km((S)-1-Pyrroline-5-carboxylate) 9e-05 M, Vmax/Km((S)-1-Pyrroline-5-carboxylate) 0.001717 s^-1 g^-1, Vmax 1.55e-07 M s^-1 g^-1, specific enz. activity 0.0004517 katal g^-1
Rattus norvegicus: L-glutamate gamma-semialdehyde dehydrogenase (EC 1.2.1.88), Aldh4a1 (P0C2X9). Source: Enzymes metabolizing delta1-pyrroline-5-carboxylate in rat tissues (PMID 901423).
  forward direction; tissue liver; pH 7.5, 37 °C; concentration(NAD+) 0.0037 M, Km((S)-1-Pyrroline-5-carboxylate) 0.00018 M, Km(NAD+) 0.0003 M, concentration((S)-1-Pyrroline-5-carboxylate) 0.0016 M
Solanum tuberosum: L-glutamate gamma-semialdehyde dehydrogenase (EC 1.2.1.88). Source: [delta]1-Pyrroline-5-Carboxylate Dehydrogenase from Cultured Cells of Potato (Purification and Properties) (PMID 12223682).
  forward direction; pH 7.4, 35 °C; concentration(unknown compound) 5e-08 to 2.5e-07 katal l^-1, Km((S)-1-Pyrroline-5-carboxylate) 0.000464 ± 2.3e-05 M, concentration(NAD+) 0.002 M, concentration((S)-1-Pyrroline-5-carboxylate) 5e-05 to 0.001 M
  forward direction; pH 7.4, 35 °C; concentration((S)-1-Pyrroline-5-carboxylate) 0.002 M, Km(NAD+) 0.00011 ± 7e-06 M, concentration(NAD+) 5e-05 to 0.001 M, concentration(unknown compound) 5e-08 to 2.5e-07 katal l^-1
  forward direction; inhibited by NaCl

Reaction: NAD+ + 2 H2O + (S)-1-Pyrroline-5-carboxylate <-> NADH + H+ + L-Glutamate (SABIO-RK)